Reaction class: C1y-C2y:*-*:C1b+C1z+C2y-C1b+C1z+C2y; C2y-C1z:*-C1y:C1z+C2y+N1y-C1z+C2y+N1y; O6a-O7x:*-C1y:C6a-C7x
KEGG reaction class RC02097 (atom-type changes at the reaction centre, the different atoms and the matched atoms)

Substrate-product pairs
  Cobalt-precorrin 5A / Cobalt-precorrin 5B

Reactions
  Cobalt-precorrin 5A + H2O <=> Cobalt-precorrin 5B + Acetaldehyde (R07772)

Pathways
  Porphyrin metabolism (rn00860)
  Metabolic pathways (rn01100)
  Biosynthesis of cofactors (rn01240)

Orthologs
  cobalt-precorrin 5A hydrolase [EC:3.7.1.12] (K02189)
  cobalt-precorrin 5A hydrolase / cobalt-factor III methyltransferase / precorrin-3B C17-methyltransferase [EC:3.7.1.12 2.1.1.272 2.1.1.131] (K13541)
